Organism: Homo sapiens

Regulation collected from pathway and interaction resources:
Signalling regulators without a cited paper, each acts on [this gene product]: CDK2 [HPRD, PhosphoSite, iPTMnet, phosphoELM]
AR (Androgen receptor) regulates transcription of [this gene product] [HTRIdb; PMID 20610535]
FOXP3 (Forkhead box protein P3) regulates transcription of [this gene product] [HTRIdb; PMID 20554955]
Phosphorylation at Ser18 by CDK2 [HPRD, PhosphoSite, phosphoELM]
Phosphorylation at Ser21 by CDK2 [HPRD, PhosphoSite, phosphoELM]
Binding partners, no direction known: [this gene product] [HINT, HuRI; PMID 34711951]; CCDC85B [HPRD, SPIKE; PMID 16189514]; LNX1 [HPRD, SPIKE; PMID 16189514, 16713569]; SPG21 [HINT, HPRD, HuRI, IntAct, SPIKE; PMID 33961781, 16189514, 31515488, 32296183]

Intercellular roles and location: intracellular

Target: AKIRIN2
Identifier: Q53H80
Protein name: Akirin-2